# Shelterin complex
Organism: Schizosaccharomyces pombe 972h-
Complex Portal accession: CPX-25757

The Shelterin complex is a DNA-binding protein complex that associates with the telomeres that cap the ends of eukaryotic chromosomes and distinguishes them from sites of DNA damage thus sheltering chromosome ends from being inappropriately processed by the DNA repair machinery.

Properties: The telomeric sequence-specific double- and single-stranded DNA-binding proteins, taz1 and pot1, respectively, are bridged by rap1, poz1, and tpz1. tpz1 binding to poz1 drives structural changes in poz1, allosterically promoting rap1 binding to poz1.

Gene Ontology: positive regulation of telomere maintenance (GO:0032206); telomere capping (GO:0016233); shelterin complex (GO:0070187); double-stranded/single-stranded junction telomeric DNA binding (GO:0090655)

Components:
poz1 (Protection of telomeres protein poz1, UniProt O13852), 1 copy
pot1 (Protection of telomeres protein 1, UniProt O13988)
tpz1 (Protection of telomeres protein tpz1, UniProt O14246), 1 copy
taz1 (Telomere length regulator taz1, UniProt P79005)
ccq1 (Coiled-coil quantitatively-enriched protein 1, UniProt Q10432)
rap1 (DNA-binding protein rap1, UniProt Q96TL7), 1 copy

PDB structures: 5WE0, 5WE1, 5WE2, 5XXE, 5XXF
Evidence: biological system reconstruction evidence based on inference from background scientific knowledge used in manual assertion (ECO:0005547)
References: PMID 29160296, PMID 18535244, PMID 29149597